The Polyglutamine Ion Channel (PG-IC) Family (TC 1.D.9)
=======================================================

Transporter Classification Database family. Class 1: Channels/Pores; subclass 1.D: Non-Ribosomally Synthesized Channels.

Several human progressive neurodegenerative diseases, called "CAG repeat diseases" and including Huntington&146;s disease and several spinocerebellar atoxias, are caused by expanded CAG triplet repeats that code for polyglutamine tracts of variable lengths. Increasing the lengths of these tracts contributes to early onset of these illnesses. The mutant protein, Huntingtin, forms insoluble aggregates resembling β -sheet amyloid fibriles. Polyglutamine (average Molecular Weight of 6000) has been shown to induce large, long lived, non-selective (Pcation= Panion), voltage-dependent ion channels in planar phospholipid bilayer membranes. Channel formation is enhanced by acidic pH, suggesting that acidic endosomal/lysosomal compartments might be targets of polyglutamine. Glutamine itself, and both polyglutamate and polyasparagine are inactive in inducing channel-formation in lipid bilayers. Polyglutamine channels might promote leakage leading to metabolic stress, disruption of homeostatic mechanisms and neurotoxicity. Channel formation may therefore be relevant to the pathological conditions accompanying disease.